atranorin
Mus musculus, Comparative Toxicogenomics Database, MeSH C026304

Atranorin results in decreased expression of protein:
- Bcl2l1 (PMID 26969521)

Atranorin results in increased activity of protein:
- Casp3 (PMID 26969521)

Atranorin results in increased cleavage of protein:
- Parp1 (PMID 26969521)

Effects on cell and tissue processes:
- atranorin results in increased apoptotic process, in Breast, Cell Line, Tumor (PMID 26969521)
